Peripheral membrane protein;Nucleoplasmic side
Organism: Homo sapiens
Source: UniProt location, features

Members (9):
DTL, FAM169A, NUP155, NUP50, NUP54, NUP58, NUP98, SENP2, TPR